TNFRSF25: pathway-derived functional interactions
Reactome functional interaction network. Organism: Homo sapiens.

- TNFRSF25 is functionally linked, without direction, to [same complex, shared input] TNFSF15.